MNXR177598: RXN-9885.c

Reaction: NADH (MNXM10) + 5-chloromaleylacetate (MNXM8167) = Maleylacetate (MNXM1363850) + chloride (MNXM735978) + NAD(+) (MNXM8)
Mass and charge balanced.
Compounds:
- NADH (MNXM10; chebi:57945), C21H27N7O14P2, charge -2, SMILES NC(=O)C1=CN([C@@H]2O[C@H](COP(=O)([O-])OP(=O)([O-])OC[C@H]3O[C@@H](N4C=NC5=C4N=CN=C5N)[C@H](O)[C@@H]3O)[C@@H](O)[C@H]2O)C=CC1
- 5-chloromaleylacetate (MNXM8167; metacycM:CPD-10634), C6H3ClO5, charge -2, SMILES O=C([O-])/C=C\C(=O)C(Cl)C(=O)[O-]
- Maleylacetate (MNXM1363850; seedM:cpd01498), C6H4O5, charge -2, SMILES O=C([O-])/C=C\C(=O)CC(=O)[O-]
- chloride (MNXM735978; chebi:17996), Cl, charge -1, SMILES [Cl-]
- NAD(+) (MNXM8; chebi:57540), C21H26N7O14P2, charge -1, SMILES NC(=O)C1=CC=C[N+]([C@@H]2O[C@H](COP(=O)([O-])OP(=O)([O-])OC[C@H]3O[C@@H](N4C=NC5=C4N=CN=C5N)[C@H](O)[C@@H]3O)[C@@H](O)[C@H]2O)=C1

The same reaction in each source database:
- ModelSEED rxn25911 (RXN-9885.c): NADH + 5-chloromaleylacetate = NAD + Cl- + Maleylacetate
